Ubiquitination in TNF signaling
The emerging roles of non-canonical ubiquitination in proteostasis and beyond. Yoshino Akizuki, et al. J Cell Biol. 2024 May 06;223(5). PMC10959754, F4

The role of ubiquitination in TNF signaling. TNF binding to TNFR1 triggers the formation of the TNFR complex I, which comprises TRAF2, TRADD, UBE2D, cIAP1/2, and RIPK1. Within TNFR complex I, RIPK1 undergoes ubiquitination with M1-, K11-, K48-, and K63-linked ubiquitin chains, including mixed and branched chains. This ubiquitination of RIPK1 serves to stabilize TNFR complex I and enables the transmission of downstream signaling through LUBAC-induced M1-linked ubiquitination of its constituents (HOIP, HOIL-1, and SHARPIN) and NEMO, resulting in the activation of the NF-κB (p65-p50) or MAPK signaling pathway to promote cell survival and proinflammatory gene expression. Extended TNF signaling triggers additional cytotoxic pathways: the apoptosis pathway mediated by the TNFR1 complex II, which includes RIPK1-FADD-Caspase8 and the necrosome-mediated pathway via the formation of the RIPK1–RIPK3–MLKL complex. Ubiquitinated substrates and free ester-linked branched chains catalyzed by LUBAC may play a central role in mediating inflammation and cell death signaling pathways

Automatic matches of the figure's words to Homo sapiens gene names (unchecked): TNF, TRADD, TRAF2, RIPK1, OTULIN, CYLD, SPATA2, SHARPIN, IK, TAB2, TAB3, FADD, MLKL, RIPK3
